# alpha-Tocotrienol
KEGG compound C14153

Properties:
Formula: C29H44O2
Exact mass: 424.3341
Mol weight: 424.66

Reactions:
S-Adenosyl-L-methionine + gamma-Tocotrienol <=> S-Adenosyl-L-homocysteine + alpha-Tocotrienol (R10491, EC 2.1.1.95)

Pathways:
Ubiquinone and other terpenoid-quinone biosynthesis (map00130)
Metabolic pathways (map01100)
Biosynthesis of secondary metabolites (map01110)

Modules:
Tocopherol/tocotorienol biosynthesis, homogentisate + phytyl/geranylgeranyl-PP => tocopherol/tocotorienol (M00112)

Classification:
Lipids > PR  Prenol lipids > PR02 Quinones and hydroquinones > PR0202 Vitamin E

Cross-references:
CAS: 1721-51-3
PubChem: 7846965
ChEBI: 33270
LIPIDMAPS: LMPR02020054
KNApSAcK: C00035044
J-GLOBAL: J152.078D
